# D1 receptor
Class: G protein-coupled receptor
Family: Dopamine receptors
Genes: human DRD1; mouse Drd1; rat Drd1

Ligands:
- Endogenous: dopamine (agonist, full agonist; pKi 4.3-5.6; human; PMID 1826762, 7525564)
- Endogenous: 5-hydroxytryptamine (agonist, partial agonist; pKi 5.0; human; PMID 1826762)
- Endogenous: noradrenaline (agonist, full agonist; pKi 4.3; human; PMID 1826762)
- Approved drug: apomorphine (agonist, full agonist; pKi 5.3-6.2; human; PMID 1826762, 7525564)
- Approved drug: bromocriptine (agonist, partial agonist; pKi 6.2; human; PMID 12388666, 1826762)
- Approved drug: cabergoline (agonist, full agonist; pKi 6.7; human; PMID 12388666)
- Approved drug: fenoldopam (agonist, full agonist; pKi 6.5-7.9; human; PMID 7525564)
- Approved drug: lisuride (agonist, partial agonist; pKi 7.2; human; PMID 12388666)
- Approved drug: pergolide (agonist, full agonist; pKi 5.9-6.5; human; PMID 12388666, 1826762)
- Approved drug: rotigotine (agonist, full agonist; pKi 5.6; human; PMID 1826762)
- Approved drug: tavapadon (agonist, partial agonist; pKi 8.1; human; PMID 30525590)
- Approved drug: chlorpromazine (antagonist; pKi 7.1; human; PMID 1826762)
- Approved drug: clozapine (antagonist; pKi 6.9; human; PMID 1826762)
- Approved drug: flupentixol (antagonist; pKi 7.0-8.4; human; PMID 1826762, 7525564)
- Approved drug: fluphenazine (antagonist; pKi 7.7; human; PMID 1826762)
- Approved drug: haloperidol (antagonist; pKi 7.6-8.2; human; PMID 1826762, 18308814)
- Approved drug: ketanserin (antagonist; pKi 6.7; human; PMID 1826762)
- Approved drug: mesoridazine (antagonist; pKi 7.0; human; PMID 15357957)
- Approved drug: periciazine (antagonist; pKi 8.0; human; PMID 7918347)
- Approved drug: prochlorperazine (antagonist; pKi 7.1; human)
- Approved drug: thioridazine (antagonist; pKi 7.0; human; PMID 1826762)
- (+)-ADTN (agonist, full agonist; pKi 5.3-6.4; human; PMID 12388666, 1826762)
- (+)-SKF-82526 (agonist, full agonist; pKi 7.6; human; PMID 1826762)
- (-)-SKF-82526 (agonist, partial agonist; pKi 5.7; human; PMID 1826762)
- A68930 (agonist, family selective; pEC50 6.8; human; PMID 16318870)
- A77636 (agonist, full agonist, selective; pKi 8.7; human; PMID 17067639)
- N-propylnorapomorphine (agonist, full agonist; pKi 7.4; human; PMID 1826762)
- SKF-38393 (agonist, partial agonist, family selective; pKi 6.2-6.8; human; PMID 1826762, 7525564)
- SKF-75670 (agonist, full agonist; pKi 8.7; rat; PMID 1973652)
- SKF-76783 (agonist, full agonist; pKi 6.2; human; PMID 1826762)
- SKF-81297 (agonist, full agonist, selective; pKi 8.7; rat; PMID 1973652)
- SKF-82958 (agonist; human; PMID 9152408)
- SKF-83959 (agonist, biased agonist, selective; pEC50 9.7; human; PMID 25660762)
- dihydrexidine (agonist, full agonist; pKi 8.0; rat; PMID 2572425)
- LY3154885 (allosteric modulator, positive; pEC50 7.9; human; PMID 35175768)
- UCM-1306 (allosteric modulator, positive, selective; pEC50 7.2; human; PMID 36044544)
- mevidalen (allosteric modulator, positive; pEC50 7.2; mouse; PMID 31532644)
- mevidalen (allosteric modulator, positive, selective; pEC50 8.6; human; PMID 31532644)
- (+)-butaclamol (antagonist; pKi 6.5-8.5; human; PMID 1826762, 7525564)
- (-)-stepholidine (antagonist; pKi 8.3; human; PMID 25231919)
- (R)-SCH-23390 (antagonist; pKi 9.0; human; PMID 24805037)
- SCH-23390 (antagonist, family selective; pKi 7.4-9.5; human; PMID 1826762, 7525564)
- SKF-83566 (antagonist, family selective; pKi 9.5; human; PMID 1826762)
- [125I]SCH23982 (antagonist, family selective; pKd 9.5; human; PMID 2144334)
- [3H]SCH-23390 (antagonist, family selective; pKd 9.5; human; PMID 2168520)
- ecopipam (antagonist, family selective; pKi 8.3; human; PMID 7862709)
- spiperone (antagonist; pKi 6.7; human; PMID 1826762)